Nitidine
KEGG compound C09595

Properties
  Formula: C21H18NO4
  Exact mass: 348.1236
  Mol weight: 348.37

Classification
  Phytochemical compounds > Alkaloids > Alkaloids derived from tyrosine > Isoquinoline alkaloids

Cross-references
  CAS: 6872-57-7
  PubChem: 11786
  KNApSAcK: C00001894
  NIKKAJI: J277.196I
